Downstream signaling of activated FGFR2

Organism: Homo sapiens
Source: Reactome R-HSA-5654696

Signaling via FGFRs is mediated via direct recruitment of signaling proteins that bind to tyrosine auto-phosphorylation sites on the activated receptor and via closely linked docking proteins that become tyrosine phosphorylated in response to FGF-stimulation and form a complex with additional complement of signaling proteins.
The activation loop in the catalytic domain of FGFR maintains the PTK domain in an inactive or low activity state. The activation-loop of FGFR1, for instance, contains two tyrosine residues that must be autophosphorylated for maintaining the catalytic domain in an active state. In the autoinhibited configuration, a kinase invariant proline residue at the C-terminal end of the activation loop interferes with substrate binding while allowing access to ATP in the nucleotide binding site.
In addition to the catalytic PTK core, the cytoplasmic domain of FGFR contains several regulatory sequences. The juxtamembrane domain of FGFRs is considerably longer than that of other receptor tyrosine kinases. This region contains a highly conserved sequence that serves as a binding site for the phosphotyrosine binding (PTB) domain of FRS2. A variety of signaling proteins are phosphorylated in response to FGF stimulation, including Shc, phospholipase-C gamma and FRS2 leading to stimulation of intracellular signaling pathways that control cell proliferation, cell differentiation, cell migration, cell survival and cell shape.
Evidence (PubMed): 10377388, 15863030, 8752212, 15863038

Parent pathway: Signaling by FGFR2
Child pathways:
- PI-3K cascade:FGFR2
- FRS-mediated FGFR2 signaling
- Phospholipase C-mediated cascade; FGFR2
- SHC-mediated cascade:FGFR2

Genes (sub-pathways included) (30): FGF1, FGF10, FGF16, FGF17, FGF18, FGF2, FGF20, FGF22, FGF23, FGF3, FGF4, FGF5, FGF6, FGF7, FGF8, FGF9, FGFR2, FRS2, FRS3, GAB1, GRB2, HRAS, KRAS, NRAS, PIK3CA, PIK3R1, PLCG1, PTPN11, SHC1, SOS1